3 reactions in ModelSEED biochemistry, ordered through shared intermediates.

1. pyruvate:pyruvate acetaldehydetransferase (decarboxylating) (rxn15021): 2 Pyruvate + H+ => CO2 + (S)-2-Acetolactate. EC 2.2.1.6, 4.1.3.18
2. RXN-6081.c (rxn24129): H+ + (S)-2-Acetolactate + Acceptor <=> CO2 + DTYL + Donor-H2
3. (R)-Acetoin:NAD+ oxidoreductase (rxn15373): NAD + (R)-Acetoin <=> NADH + H+ + DTYL. EC 1.1.1.303; dG'0 7.1 +/- 0.5 kcal/mol (eQuilibrator)

Name of this MetaCyc pathway: pyruvate fermentation to (R)-acetoin I
Classes: Pyruvate Fermentation to Acetoin; Butanediol Biosynthesis; Fermentation of Pyruvate; Fermentation to Alcohols; ; Generation of Precursor Metabolite and Energy
Contained in: superpathway of (R,R)-butanediol biosynthesis; superpathway of 2,3-butanediol biosynthesis